YOR338W (SGD:S000005865)
Organism: Saccharomyces cerevisiae S288C
Type: Gene Ontology causal activity model

Annotated activities:
- YOR338W acts in ascospore formation [PMID 12586695]
- YOR338W has no recorded molecular function [GO_REF:0000015]
Other statements:
- YOR338W has no recorded location [GO_REF:0000015]